Organism: Homo sapiens
Source: CollecTRI
Content: signed transcription factor to target gene interactions collected from curated and text-mined resources

Activated targets (2):
- CIITA (class II major histocompatibility complex transactivator): ExTRI, GEREDB; PMID 16600381
- CDKN1C (cyclin dependent kinase inhibitor 1C): ExTRI, NTNU curated; PMID 20684234

Targets with no sign in the literature, counted as activated by default (4):
- IL5 (interleukin 5): ExTRI; PMID 20684234
- HLA-E (major histocompatibility complex, class I, E): ExTRI; PMID 16600381, 19777325
- CCL2 (C-C motif chemokine ligand 2): ExTRI; PMID 23954399
- CDKN2A (cyclin dependent kinase inhibitor 2A): HTRI; PMID 19340300

Transcription factor: ZXDC (ZXD family zinc finger C)
